Organism: Escherichia coli K-12 MG1655
Source: RegulonDB 14.5
Location: 1021138-1021767, forward strand
Promoter sequences: the transcription start is the capital letter

Genes in order:
1. sxy (b0959): transcriptional coactivator for CRP

Transcription units:
- sxy, from promoter sxyp (sigma70), start -55 from sxy, sequence gtgacgggaaaacataaattaatcttgccccttaagaataagttgcctattttcgtagttAacggatccgttaatgtgaat; activated by CRP-Sxy. Weak evidence.

Operon: yccR
